Reaction: 2 NADH + 2 H+ + Methyl red <-> 2 NAD+ + Anthranilate + N,N-Dimethyl-1,4-phenylenediamine (SABIO-RK)

Enterococcus faecalis: azobenzene reductase (EC 1.7.1.6).
  Methyl red + NADH + H+ => N,N-Dimethyl-1,4-phenylenediamine + Anthranilate + NAD+; rate law Michaelis-Menten; recombinant; pH 7.1, 23 °C; Km(Methyl red) 2.54e-05 ± 2.1e-06 M, concentration(NADH) 0.0004 M, concentration(Methyl red) 5e-06 to 4e-05 M, Vmax 0.001477 ± 0.0001083 katal g^-1
  H+ + Methyl red + NADH => Anthranilate + NAD+ + N,N-Dimethyl-1,4-phenylenediamine; rate law Michaelis-Menten; recombinant; pH 7.1, 23 °C; Km(NADH) 0.000158 ± 1.3e-05 M, concentration(Methyl red) 4e-05 M, concentration(NADH) 5e-05 to 0.0004 M
  Methyl red + NADH + H+ => N,N-Dimethyl-1,4-phenylenediamine + Anthranilate + NAD+; rate law Michaelis-Menten; pH 7.2; Km(NADH) 8.2e-05 ± 1.7e-05 M, concentration(NADH) 0.0005 M, concentration(Reduced FMN) 2e-05 M, concentration(Methyl red) 2e-05 M, Vmax 0.0004333 ± 6.667e-05 mol s^-1 g^-1
  NADH + H+ + Methyl red => NAD+ + Anthranilate + N,N-Dimethyl-1,4-phenylenediamine; rate law Michaelis-Menten; pH 7.2; Km(Reduced FMN) 3e-06 ± 1e-06 M, concentration(NADH) 0.0005 M, concentration(Methyl red) 2e-05 M, Vmax 0.0005167 ± 8.333e-05 mol s^-1 g^-1, concentration(Reduced FMN) 2e-05 M
Enterococcus faecalis: azobenzene reductase (EC 1.7.1.6), azoR (Q831B2). Source: Molecular cloning, overexpression, purification, and characterization of an aerobic FMN-dependent azoreductase from Enterococcus faecalis (PMID 15003265).
  NADH + H+ + Methyl red => Anthranilate + N,N-Dimethyl-1,4-phenylenediamine + NAD+; recombinant; pH 7.1, 23 °C; concentration(NADH) 0.0004 M, concentration(Methyl red) 5e-06 to 4e-05 M, Km(Methyl red) 2.4e-05 M, Vmax 0.001487 katal g^-1
  Methyl red + H+ + NADH => N,N-Dimethyl-1,4-phenylenediamine + NAD+ + Anthranilate; recombinant; pH 7.1, 23 °C; Km(NADH) 0.00014 M, concentration(NADH) 5e-05 to 0.0004 M, concentration(Methyl red) 4e-05 M, Vmax 0.001437 katal g^-1
Enterococcus faecalis: azobenzene reductase (EC 1.7.1.6), azoR (Q831B2). Source: Functional role of Trp-105 of Enterococcus faecalis azoreductase (AzoA) as resolved by structural and mutational analysis (PMID 18757799).
  NADH + H+ + Methyl red => NAD+ + Anthranilate + N,N-Dimethyl-1,4-phenylenediamine; cofactor Reduced FMN
  NADH + Methyl red + H+ => NAD+ + N,N-Dimethyl-1,4-phenylenediamine + Anthranilate; cofactor Reduced FMN
  H+ + Methyl red + NADH => NAD+ + Anthranilate + N,N-Dimethyl-1,4-phenylenediamine; cofactor Reduced FMN
  values for wildtype, pH 7.1, 23.0 °C: Km(Methyl red) 2.54e-05 M, Km(NADH) 0.000158 M
  values for mutant W105Y, pH 7.1, 23.0 °C: Km(Methyl red) 2.76e-05 M, Km(NADH) 0.000166 M
  values for mutant W105Q, pH 7.1, 23.0 °C: Km(Methyl red) 2.82e-05 M, Km(NADH) 0.000169 M
  values for mutant W105F, pH 7.1, 23.0 °C: Km(Methyl red) 2.47e-05 M, Km(NADH) 0.000175 M
  values for mutant W105H, pH 7.1, 23.0 °C: Km(Methyl red) 2.51e-05 M, Km(NADH) 0.000171 M
Enterococcus faecalis: azobenzene reductase (EC 1.7.1.6), azoR (Q831B2). Source: Purification and identification of an FMN-dependent NAD(P)H azoreductase from Enterococcus faecalis (PMID 18791262).
  Methyl red + NADH + H+ => NAD+ + N,N-Dimethyl-1,4-phenylenediamine + Anthranilate; cofactor Reduced FMN; rate law Michaelis-Menten; pH 7.2; concentration(Methyl red) 2e-05 M, concentration(NADH) 0.0005 M, Km(Methyl red) 1.1e-05 ± 3e-06 M, concentration(Reduced FMN) 2e-05 M, Vmax 0.0004833 ± 8.333e-05 mol s^-1 g^-1, kcat/Km(Methyl red) 1.9e+06 M^-1 s^-1
Escherichia coli: Acting on other nitrogenous compounds as donors (EC 1.7), azoR (P41407). Source: Putative ACP phosphodiesterase gene (acpD) encodes an azoreductase (PMID 11583992).
  Methyl red + NADH + H+ => N,N-Dimethyl-1,4-phenylenediamine + NAD+ + Anthranilate; cofactor Riboflavin-5-phosphate; rate law Ping Pong Bi Bi; recombinant; pH 7.4, 30 °C; concentration(Methyl red) 5e-06 to 2e-05 M, concentration(Riboflavin-5-phosphate) 2e-05 M, Km(NADH) 3.16e-05 M, Km(Methyl red) 1.79e-05 M, concentration(NADH) 5e-06 to 6e-05 M
Rhodobacter sphaeroides: azobenzene reductase (EC 1.7.1.6), Q8GKS3. Source: Expression and characteristics of the gene encoding azoreductase from Rhodobacter sphaeroides AS1.1737 (PMID 15212802).
  H+ + Methyl red + NADH => Anthranilate + NAD+ + N,N-Dimethyl-1,4-phenylenediamine; rate law Ping Pong Bi Bi; recombinant; pH 8, 40 °C; Km(Methyl red) 0.00042 M, concentration(Methyl red) 1e-05 to 0.0001 M, Vmax 0.001087 mol s^-1 g^-1, concentration(unknown compound) 0.00025 mg/ml, concentration(NADH) 0.00025 to 0.001 M, Km(NADH) 0.0023 M
  NADH + H+ + Methyl red => Anthranilate + N,N-Dimethyl-1,4-phenylenediamine + NAD+; rate law Ping Pong Bi Bi; recombinant; pH 8, 40 °C; concentration(NADH) 0 to 0.0002 M, Vmax 0.001455 mol s^-1 g^-1, Km(NADH) 0.0021 M, Km(Methyl red) 0.00028 M, concentration(unknown compound) 0.00025 mg/ml, concentration(Methyl red) 0 to 0.0001 M